Rab35 (MGI:MGI:1924657)
GO-CAM causal activity model. Organism: Mus musculus.

Other statements:
- Rab35 (located in mitochondrion) [high throughput direct assay: PMID 18614015]